Pathway figure: Alterations of Cardiac Protein Kinases in Cyclic Nucleotide-Dependent Signaling Pathways in Human Ischemic Heart Failure
Paper: Alterations of Cardiac Protein Kinases in Cyclic Nucleotide-Dependent Signaling Pathways in Human Ischemic Heart Failure. Chunguang Wang, et al. Front Cardiovasc Med. 2022;9:919355. PMC9247256, F6
Text mining of the figure suggests these Homo sapiens genes: RPS3, PYGM, PFKM, RPS10, PFKP, RPL30, ALDOC, RPS2, TF, RPS4X, ALDOA
Text mining of the figure suggests these Mus musculus genes: Rps3, Pygm, Pfkm, Rps10, Pfkp, Rpl30, Aldoc, Rps2, Rps4x, Aldoa

Caption: Overrepresented signaling pathways in proteomics analysis. Dot size represents the number of protein encoding genes enriched in each pathway (IHD n = 6, Ctrl n = 5). (A) GO Biological processes. Adjusted p-value (p.adjust): red < purple < blue. (B) Top 10 Reactome pathways. (C) Enriched KEGG pathways. Red color represents upregulated protein levels. Purple and blue colors represent downregulated protein levels.
